Pathway figure: Ecdysone receptor B1 (EcR‐B1) signaling to trigger pruning in MB G and da neurons
Paper: A fly's view of neuronal remodeling. Shiri P. Yaniv, et al. Wiley Interdiscip Rev Dev Biol. 2016 Sep-Oct;5(5):618-635. PMC5086085, F5
Candidate Drosophila melanogaster genes, from OCR of the figure and alias matching: da, mb, myo, Hr39, Hdc, heca, ftz-f1, Mical
Candidate Homo sapiens genes, from OCR of the figure and alias matching: MB, SOX14, HDC, VCP
Candidate Mus musculus genes, from OCR of the figure and alias matching: da, Mb, Sox14, Hdc, Vcp

Caption: Mechanisms of ecdysone receptor B1 (EcR‐B1) signaling to trigger pruning in MB γ and da neurons. In da neurons, EcR‐B1 triggers dendrite pruning via Sox‐14 and Hdc. Sox‐14 promotes pruning via Mical and Cullin1‐based SCF E3 ligase (see text for more information). In MB neurons cortex, and perhaps also astrocyte‐like, glia secrete Myoglianin (Myo) a TGF‐β ligand that binds to neuronal TGF‐β receptors that induce the expression of EcR‐B1 in MB γ neurons. Cell autonomous functions of Cohesin and Ftz‐F1 include the activation of EcR‐B1. EcR‐B1 activates Sox‐14, which functions in a non‐Mical dependent pathway, and probably other pathways, to induce pruning. Green indicates common factors in both systems and red are targets that were tested and found not to be involved.
